Casini2022 - genome scale metabolic model (iMTD22IC) of Methanothermobacter thermautotrophicus Delta H (BioModels MODEL2211290001): Pseudo reaction
Organism: Methanothermobacter thermautotrophicus str. Delta H
11 reactions.

1. Transport of D-Glycerate, Diffusion
   D-Glycerate, Glycerate, (R)-Glycerate, Glyceric acid [cytosol] ⇌ D-Glycerate, Glycerate, (R)-Glycerate, Glyceric acid [extracellular]

2. Transport of hpp_c (hydroxypyruvaldehyde phosphate), Diffusion
   hydroxypyruvaldehyde phosphate, 2,3-dioxopropyl dihydrogen phosphate [cytosol] ⇌ hydroxypyruvaldehyde phosphate, 2,3-dioxopropyl dihydrogen phosphate [extracellular]

3. Transport of ncam_c (nicotinamide), Diffusion
   Nicotinamide, Vitamin PP, Niacinamide [cytosol] ⇌ Nicotinamide, Vitamin PP, Niacinamide [extracellular]

4. Urea transport via facilitate diffusion
   Urea, Carbamide [cytosol] ⇌ Urea, Carbamide [extracellular]

5. Nicotinic acid transport (diffusion)
   nicotinate, 3-pyridinecarboxylic acid [cytosol] ⇌ nicotinate, 3-pyridinecarboxylic acid [extracellular]

6. Glycoaldehydye (ir)reversible transport
   Glycolaldehyde, Hydroxyacetaldehyde [cytosol] ⇌ Glycolaldehyde, Hydroxyacetaldehyde [extracellular]

7. Transport of dhgly (Dehydroglycine), diffusion
   2-iminoacetate, Dehydroglycine [cytosol] ⇌ 2-iminoacetate, Dehydroglycine [extracellular]

8. Transport of amob (S-Adenosyl-4-methylthio-2-oxobutanoate), diffusion
   S-Adenosyl-4-methylthio-2-oxobutanoate [cytosol] ⇌ S-Adenosyl-4-methylthio-2-oxobutanoate [extracellular]

9. Acetaldehyde (ir)reversible transport
   Acetaldehyde [cytosol] ⇌ Acetaldehyde [extracellular]

10. transport of dad_5_e
   5'-Deoxyadenosine, 5'-da [cytosol] ⇌ 5'-Deoxyadenosine, 5'-da [extracellular]

11. ATP maintenance requirement (NGAM)_ATP dissipation, EC 3.6.1.15
   ATP + water → ADP + Intracellular proton, H+_c + Phosphate  (cytosol)